Ortholog: sesquipedalian
KEGG ortholog K23791
Symbol: PHETA

## Functional classification
  KEGG Orthology (KO) > Brite Hierarchies > Protein families: genetic information processing > Membrane trafficking
  Membrane trafficking > Protein recycling > Others > Others

## Genes in model organisms
  Homo sapiens (human): PHETA1, PHETA2
  Mus musculus (house mouse): Pheta1, Pheta2
  Drosophila melanogaster (fruit fly): IPIP
  Rattus norvegicus (rat): Pheta1, Pheta2
  Danio rerio (zebrafish): si:ch73-111k22.3, pheta2

## References
  Swan LE et al. Two closely related endocytic proteins that share a common OCRL-binding motif with APPL1. Proc Natl Acad Sci U S A 107:3511-6 (2010) doi:10.1073/pnas.0914658107
